UVSSA: pathway-derived functional interactions
Reactome functional interaction network. Organism: Homo sapiens.

UVSSA is acted on by [activation] ELL.
UVSSA is acted on by [catalysis] LIG1, LIG3, XRCC1.
UVSSA is acted on by [expression control] USF1.
UVSSA is functionally linked, without direction, to [same complex, shared input] AQR, CCNH, CDK7, CUL4A, CUL4B, DDB1, ERCC1, ERCC2, ERCC3, ERCC4, ERCC5, ERCC6, ERCC8, GTF2H1, GTF2H2, GTF2H3, GTF2H4, GTF2H5, ISY1, MNAT1, PCNA, POLD1, POLD2, POLD3, POLD4, POLK, POLR2A, POLR2B, POLR2C, POLR2D, POLR2E, POLR2F, POLR2G, POLR2H, POLR2I, POLR2J, POLR2K, POLR2L, PPIE, PRPF19, RBX1, RFC1, RFC2, RFC3, RFC4, RFC5, RPA1, RPA2, RPA3, RPS27A, TCEA1, UBA52, UBB, UBC, XAB2, XPA, ZNF830.
UVSSA is functionally linked, without direction, to [same complex] USP7.